3-hydroxy-4-methylanthranilyl-adenylate (cpd34368) in ModelSEED biochemistry

formula C18H20N6O9P, charge -1, mass 495.365; SMILES Cc1ccc(C(=O)OP(=O)([O-])OC[C@H]2O[C@@H](n3cnc4c(N)ncnc43)[C@H](O)[C@@H]2O)c(N)c1O; InChIKey LDDGYUIUMXQXGN-KRQFVHPKSA-M

Synonyms: 2-amino-3-hydroxy-4-methylbenzoyladenylate(1-); 3-hydroxy-4-methylanthraniloyl-AMP(1-); 3-hydroxy-4-methylanthranilyl-5'-AMP; 5'-O-{[(2-amino-3-hydroxy-4-methylbenzoyl)oxy]phosphinato}adenosine

MetaCyc CPD-18448; ChEBI 91232

Formed in:
- ATP + H+ + 3-Hydroxy-4-methylanthranilate <=> PPi + 3-hydroxy-4-methylanthranilyl-adenylate (rxn40532, EC 2.7.7.97)
Consumed in:
- ACP + 3-hydroxy-4-methylanthranilyl-adenylate <=> AMP + H+ + 4-HMA-SibE-Proteins (rxn43271)
- ACP + 3-hydroxy-4-methylanthranilyl-adenylate <=> AMP + H+ + 4-HMA-AcmD-Proteins (rxn43383)